Organism: Streptococcus pneumoniae (strain ATCC BAA-255 / R6)
Category: Metabolite Pathway / Drug Action

Compounds and other labels in the diagram
Ampicillin; D-Alanine; D-Aspartic acid; diphosphate; Penicillin; Protein

Description
Ampicillin is a penicillin derivative used for the treatment of a variety of infections caused by gram-positive and gram-negative bacteria as well as some anaerobes. Ampicillin is used for treatment of infection (Respiratory, GI, UTI and meningitis) due to E. coli, P. mirabilis, enterococci, Shigella, S. typhosa and other Salmonella, nonpenicillinase-producing N. gononhoeae, H. influenzae, staphylococci, streptococci including streptoc By binding to specific penicillin-binding proteins (PBPs) located inside the bacterial cell wall, Ampicillin inhibits the third and last stage of bacterial cell wall synthesis. Penicillin binding proteins are responsible for glycosyltransferase and transpeptidase reactions that lead to cross-linking of D-alanine and D-aspartic acid in bacterial cell walls. Inhibition of this protein leads to upregulation of autolytic enzymes and inhibition of cell wall synthesis. Ampicillin is bactericidal and kills off the bacteria that it affects.

References
PMID 33125081, PMID 29126136, PMID 30137853

Pathway: Ampicillin Action Pathway (New) (SMP0125225, PW126767)